Repair of DSBs by the microhomology-mediated end-joining pathway
Repair of DNA double-strand breaks by mammalian alternative end-joining pathways. Annahita Sallmyr, et al. J Biol Chem. 2018 Jul 6;293(27):10536-10546. PMC6036210, Figure 3

Repair of DSBs by the microhomology-mediated end-joining pathway. 1) Introduction of a DSB break. 2) PARP-1 (PARP) mediates the rapid recruitment of MRN and CtIP to the DSB end. CtIP enhances the MRN endonuclease activity resulting in an internal single-strand break within the 5′ strand. The short single-strand fragment at the DSB end is then degraded by the MRN exonuclease activity. 3) Short regions of sequence complementarity, ranging from 2 to 20 nucleotides, are exposed within the RPA-coated single-strand regions. 4) The DNA ends are transiently aligned via the short microhomologies. PARP-1, MRN, and Pol θ have each been implicated in the end alignment. It is likely that a similar, possibly MRN independent process of end alignment also occurs between ends that are being resected by the long-range exonucleases, Exo1 and DNA2 (see , step 3). 5) Nonhomologous 3′ tails are removed prior to error-prone gap-filling DNA synthesis by Pol θ. It is assumed that several functionally redundant nucleases will participate in end processing. 6) Both strands are ligated by the LigIIIα–XRCC1 complex (LigIII/XRCC1). 7) The DNA duplexes generated by MMEJ are characterized by deletions and the presence of sequence microhomologies at the repair site.
